A lipid-related gene of Saccharomyces cerevisiae S288c (LIPID MAPS Proteome Database).

EC Number: 1.1.1.85

Together, these records describe LEU2, 3-isopropylmalate dehydrogenase (Saccharomyces cerevisiae S288c).